Organism: Burkholderia lata (strain ATCC 17760 / DSM 23089 / LMG 22485 / NCIMB 9086 / R18194 / 383)

Member: Glycerol-3-phosphate dehydrogenase [NAD(P)+], gene gpsA (Bcep18194_A6182), UniProt Q39CP0, EC 1.1.1.94
  dihydroxyacetone phosphate + NADH + H(+) => sn-glycerol 3-phosphate + NAD(+) [RHEA:11092]
  dihydroxyacetone phosphate + NADPH + H(+) => sn-glycerol 3-phosphate + NADP(+) [RHEA:11096]
  Location: Cytoplasm
  Function: Catalyzes the reduction of the glycolytic intermediate dihydroxyacetone phosphate (DHAP) to sn-glycerol 3-phosphate (G3P), the key precursor for phospholipid synthesis.
  Evidence for the pathway: by sequence model

Pathway: glycerophospholipid metabolism (membrane lipid metabolism) in Burkholderia lata (strain ATCC 17760 / DSM 23089 / LMG 22485 / NCIMB 9086 / R18194 / 383).
